MNXR175165: xenobiotic-transporting ATPase

Reaction: H(+) [side 1] + ADP [side 1] + imipenem [side 2] + phosphate [side 1] = ATP [side 1] + imipenem [side 1] + H2O [side 1]
Mass and charge balanced. Transport between compartments.
Compounds:
- H(+) (MNXM1; mnx:PROTON), H, charge 1, SMILES [H+]
- ADP (MNXM40333; chebi:456216), C10H12N5O10P2, charge -3, SMILES NC1=NC=NC2=C1N=CN2[C@@H]1O[C@H](COP(=O)([O-])OP(=O)([O-])[O-])[C@@H](O)[C@H]1O
- imipenem (MNXM57244; chebi:190509), C12H17N3O4S, charge 0, SMILES C[C@@H](O)[C@H]1C(=O)N2C(C(=O)[O-])=C(SCCNC=[NH2+])C[C@H]12
- phosphate (MNXM9; chebi:43474), HO4P, charge -2, SMILES [H]OP(=O)([O-])[O-]
- ATP (MNXM3; chebi:30616), C10H12N5O13P3, charge -4, SMILES NC1=NC=NC2=C1N=CN2[C@@H]1O[C@H](COP(=O)([O-])OP(=O)([O-])OP(=O)([O-])[O-])[C@@H](O)[C@H]1O
- H2O (WATER; mnx:WATER), H2O, charge 0, SMILES [H]O[H]
EC numbers: 3.6.3.44 (Transferred entry: 7.6.2.2)

The same reaction in each source database:
- ModelSEED rxn18863 (xenobiotic-transporting ATPase; 3.6.3.44-RXN.ce.metaexp.CPD-9231_CPD-9231; ATP phosphohydrolase (steroid-exporting); ATP phosphohydrolase (xenobiotic-exporting); MDR protein; P-glycoprotein; PDR protein; multidrug-resistance protein; pleiotropic-drug-resistance protein; steroid-transporting ATPase): H2O [inside] + ATP [inside] + Imipenem [inside] = ADP [inside] + Phosphate [inside] + H+ [inside] + Imipenem [outside]
